SLC1A7: pathway-derived functional interactions
Reactome functional interaction network. Organism: Homo sapiens.

- SLC1A7 is inhibited by (-) [inhibition] ARL6IP5.